Organism: Desulfovibrio desulfuricans (strain ATCC 27774 / DSM 6949 / MB)

Sub-pathway: D-alanine from L-alanine
Step 1 of 1: Alanine racemase, gene alr (Ddes_0171), UniProt B8J2K3, EC 5.1.1.1
  L-alanine = D-alanine [RHEA:20249]
  Cofactors: pyridoxal 5'-phosphate
  Evidence for the pathway: by sequence model

Pathway: D-alanine biosynthesis (amino-acid biosynthesis) in Desulfovibrio desulfuricans (strain ATCC 27774 / DSM 6949 / MB).
